tolytoxin
Rattus norvegicus, Comparative Toxicogenomics Database, MeSH C068527

Effects on cell and tissue processes:
- [[Okadaic Acid results in increased response to xenobiotic stimulus] which results in increased abundance of Okadaic Acid metabolite] which results in increased abundance of tolytoxin, in Feces (PMID 35037095)
- [Okadaic Acid results in increased response to xenobiotic stimulus] which results in increased abundance of tolytoxin, in Feces (PMID 35037095)
